Organism: Homo sapiens

Regulation collected from pathway and interaction resources:
1. KCNE1 (Potassium voltage-gated channel subfamily E member 1) activates [this gene product] [SPIKE; PMID 16301825]
2. PRKACG (cAMP-dependent protein kinase catalytic subunit gamma) activates [this gene product] [SPIKE; PMID 15660259]
3. SGK1 (Serine/threonine-protein kinase Sgk1) activates [this gene product] [SPIKE; PMID 16301825]
4. THRA (Thyroid hormone receptor alpha) represses transcription of [this gene product] [ExTRI, NTNU.Curated; PMID 16803873]
5. 5311358 acts on [this gene product] [Guide2Pharma; PMID 16251430]

Intercellular roles and location: intracellular, ion channel, peripheral, plasma membrane, receptor, transmembrane, transporter

Target: KCNQ4
Identifier: P56696
Protein name: Potassium voltage-gated channel subfamily KQT member 4